MNXR143785: zeaxanthin glucosyltransferase

Reaction: UDP (MNXM1102128) + zeaxanthin-beta-D-glucoside (MNXM13276) + H(+) (MNXM1) = UDP-alpha-D-glucose (MNXM1364019) + all-trans-zeaxanthin (MNXM1364630)
Mass and charge balanced.
Compounds:
- UDP (MNXM1102128; chebi:58223), C9H11N2O12P2, charge -3, SMILES O=C1C=CN([C@@H]2O[C@H](COP(=O)([O-])OP(=O)([O-])[O-])[C@@H](O)[C@H]2O)C(=O)N1
- zeaxanthin-beta-D-glucoside (MNXM13276; metacycM:CPD-11470), C46H66O7, charge 0, SMILES CC1=C(/C=C/C(C)=C/C=C/C(C)=C/C=C/C=C(C)/C=C/C=C(C)/C=C/C2=C(C)C[C@@H](O[C@@H]3O[C@H](CO)[C@@H](O)[C@H](O)[C@H]3O)CC2(C)C)C(C)(C)C[C@H](O)C1
- H(+) (MNXM1; mnx:PROTON), H, charge 1, SMILES [H+]
- UDP-alpha-D-glucose (MNXM1364019; chebi:58885), C15H22N2O17P2, charge -2, SMILES O=C1C=CN([C@@H]2O[C@H](COP(=O)([O-])OP(=O)([O-])O[C@H]3O[C@H](CO)[C@@H](O)[C@H](O)[C@H]3O)[C@@H](O)[C@H]2O)C(=O)N1
- all-trans-zeaxanthin (MNXM1364630; chebi:27547), C40H56O2, charge 0, SMILES CC1=C(/C=C/C(C)=C/C=C/C(C)=C/C=C/C=C(C)/C=C/C=C(C)/C=C/C2=C(C)C[C@@H](O)CC2(C)C)C(C)(C)C[C@H](O)C1
EC numbers: 2.4.1.276 (zeaxanthin glucosyltransferase)

The same reaction in each source database:
- MetaCyc RXN-10672: UDP-alpha-D-glucose + zeaxanthin => H+ + zeaxanthin-beta-D-glucoside + UDP
- ModelSEED rxn21024 (zeaxanthin glucosyltransferase; RXN-10672.c): Zeaxanthin + UDP-GLUCOSE = UDP + zeaxanthin-beta-D-glucoside
- ModelSEED rxn21026 (zeaxanthin glucosyltransferase; RXN-10672.e): Zeaxanthin + UDP-GLUCOSE = UDP + zeaxanthin-beta-D-glucoside
- ModelSEED rxn37024 (zeaxanthin glucosyltransferase; RXN-10672.c.metaexp.CPD-12575): UDP-glucose + Zeaxanthin = UDP + zeaxanthin-beta-D-glucoside
- ModelSEED rxn37025 (zeaxanthin glucosyltransferase; RXN-10672.e.metaexp.CPD-12575): UDP-glucose + Zeaxanthin = UDP + zeaxanthin-beta-D-glucoside
